Regulon: small heat shock protein IbpA regulon
Species: Escherichia coli K-12 MG1655
Database: RegulonDB 14.5
Regulator type: regulator
Targets: 2 genes (0 activated, 2 repressed, 0 both)

Regulated transcription units and genes:
- ibpAB: ibpA, small heat shock protein IbpA; ibpB, small heat shock protein IbpB
    repressor; strong evidence (binding of purified proteins; inferred from direct assay; inferred from physical interaction). PMID 32959419
- ibpB: ibpB, small heat shock protein IbpB
    repressor; weak evidence (inferred from direct assay; inferred from expression pattern). PMID 32959419
